A drug group

## Class
- Cardiovascular agent
- DG01456  Adrenergic receptor agonist
- DG01455  beta-Adrenergic receptor agonist
- DG01452  beta2-Adrenergic receptor agonist
- Metabolizing enzyme substrate
- DG02918  CYP2C8 substrate
- DG01642  CYP2C9 substrate
- DG02924  UGT substrate
- DG03183  UGT1A1 substrate
- DG03185  UGT1A7 substrate
- DG03188  UGT1A9 substrate
- DG03190  UGT2B7 substrate

The drug group described above: Olodaterol
KEGG drug group DG01058

## Members
- D10145  Olodaterol (USAN/INN)
- D10020  Olodaterol hydrochloride (JAN/USAN)  <US>

## Comment
- ATC code: R03AC19
